One subsystem of iRhto1108C (BioModels MODEL2408140001), a genome-scale metabolic model of an unnamed organism: 2 reactions and 4 genes.
The model assigns no subsystems; reactions are grouped by the KEGG pathway of their KEGG reaction, so a group may be only a fragment of its pathway.

- 2-oxoglutarate + L-phenylalanine <-> L-glutamate + keto-phenylpyruvate in the cytoplasm. phenylalanine transaminase (EC 2.6.1.1), encoded by ARO8 [rt7471] or rt1784 or BNA3,ALT2 [rt7697].
- NADP(+) + tropine <-> H+ + NADPH + tropinone in the cytoplasm. tropine dehydrogenase (EC 1.1.1.206), encoded by rt0537.

Subsystem: Tropane, piperidine and pyridine alkaloid biosynthesis